Bcl2l2 (MGI:MGI:108052)
Organism: Mus musculus
Type: Gene Ontology causal activity model

Annotated activities:
- Bcl2l2 acts causally upstream of or within extrinsic apoptotic signaling pathway in absence of ligand [PMID 12115603]
- Bcl2l2 acts causally upstream of or within Sertoli cell proliferation [PMID 11784036]
- Bcl2l2 has protein binding; input Bmf [PMID 11546872]
- Bcl2l2 has protein binding; input Bcl2l11 [PMID 16645638]
- Bcl2l2 has protein binding; input Ppp1ca [PMID 12115603]
- Bcl2l2 has protein binding; input Bad [PMID 12115603]
Other statements:
- Bcl2l2 (located in cytosol (part of sympathetic nervous system; part of neuron)) [PMID 11980919]
- Bcl2l2 (located in mitochondrial membrane (part of neuron; part of sympathetic nervous system)) [PMID 11980919]